Pathway figure: Mechanisms by which fusion genes promote kinase activation and cell survival and opportunities for therapeutic intervention
Paper: Dysregulation of BCL-2 family proteins by leukemia fusion genes. Lauren M. Brown, et al. J Biol Chem. 2017 Sep 1;292(35):14325-14333. PMC5582828, Figure 2
Text mining of the figure suggests these Homo sapiens genes: BCR, ABL1, CRLF2, JAK2, BAX

Caption: Mechanisms by which fusion genes promote kinase activation and cell survival and opportunities for therapeutic intervention. This figure shows two common gene rearrangements in ALL, BCR-ABL1 (left panel) and P2RY8-CRLF2 (right panel). The schematics depicting each fusion were produced using a program for visualization of gene rearrangements from RNA sequencing data (Clinker https://github.com/Oshlack/Clinker. Please note that the JBC is not responsible for the long-term archiving and maintenance of this site or any other third party hosted site.). The Clinker images show, from top to bottom, the coverage of reads mapped to each fusion, functional domains, and transcript variants. The breakpoint in each gene and associated fusion is also shown. The pathways show downstream kinases that are activated as a result of each fusion and consequently the impact on expression and/or degradation of mediators of cell survival. Therapeutic interventions at each point are shown in the red-shaded boxes. Constitutive activation of the ABL1 kinase, mediated by BCR-ABL1, promotes activation of the RAS/RAF/MEK/ERK pathway. Tyrosine kinase inhibitors can be used to either target ABL1 (imatinib, dasatinib, or ponatinib) directly or by MEK inhibitors. Phosphorylation of ERK, in turn, decreases BIM expression, blocks MCL-1 degradation, and increases BCL-2 expression. This prevents BAX/BAK activation. Pro-survival proteins BCL-2 and BCL-XL can be therapeutically targeted with BH3-mimetics (ABT-737, ABT-263, or ABT-199). The P2RY8-CRLF2 fusion cooperates with JAK2 mutations, the most common of which, p.R683G/R683S/R683T/R683K, is depicted to promote cell survival. Activated JAK2 can be directly inhibited with ruxolitinib. STAT5 promotes transcription and increased expression of BCL-XL, and perhaps BCL-2 and MCL-1 also. Treatment with BH3-mimetics may increase the capacity of these cells to undergo apoptosis in response to JAK2 inhibition.
